Regulator: SCN9A
Type: protein
Organism: Homo sapiens
Identifier: Q15858
Protein name: Sodium channel protein type 9 subunit alpha

Targets:
1. SCN9A up-regulates Action_potential (phenotype) (indirect). PMID 26043074
2. SCN9A up-regulates the quantity of sodium(1+) (chemical) by relocalization. PMID 27262167